Organism: Homo sapiens
Source: DIANA-TarBase

Experimentally supported targets (160):
CHST12, ABHD17C, IL1R1, HEATR5B, ZFP36L1, NDUFV3, RBM15B, PTP4A1, WDR1, DMXL2, RGMB, SESN2, TTI1, CAPN7, TXNRD1, ASPM, RNF185, MTHFD2, RAB18, GJC1, ACP3, TSR1, EHF, PPP1R15B, PHLDA1,
UVSSA, ARL5A, HABP4, LETM1, SPTLC2, BNIP3L, MGAT4A, FOXK1, SEPTIN8, ARFGEF1, ZNF483, DST, CDH1, MAN1A2, KIAA1191, ANXA11, KARS1, PIGL, CNOT1, SLC9D1, SOD2, UHRF2, ZNF264, RFX7, ARL4C,
SEPTIN2, LMBR1, BRD4, MTF2, RNASE1, IFT54, WNK3, NCBP3, DDX42, FAM117B, CALU, KRAS, CD109, TRIM22, ETNK1, HMGCR, MME, CERS6, TUBGCP5, TRIAP1, NDUFS6, VMA21, ARCN1, TGOLN2, ARID1B,
PPP1CB, XPO5, ELOVL5, RALGAPB, RGS4, BLTP2, CLDN11, S100A14, MYLIP, KDM6B, TM9SF3, ZNF25, RMI1, CPEB2, ROCK2, NEDD4L, XRN1, NFAT5, TENM3, ABL2, TGFBR3, ZFP36L2, ZNF121, DYM, WDR75,
SPART, SLC2A13, UBN2, TIAL1, PEX5, KIF5B, NCOA3, CSDE1, CBX6, RREB1, FBXW2, M6PR, PUM1, GTF2I, SMARCA5, TET2, MLF2, IFIT5, SLC39A9, LMLN, TFPI2, USP9Y, SAMD5, MLLT10, TMF1,
LMO7, ARPC2, PCM1, DDI2, IRF2BP2, BACH1, NONO, PRKAR1A, NUCKS1, CHMP7, ACAP2, MED31, RO60, CBX4, ELL2, AP2B1, BTG1, TNFAIP8, HIRA, RAB21, HTATSF1, CANX, ZBTB11, TRIM44, SOCS3,
ZNF850, MIA3, TMEM18, TMEM39A, CNOT6, RRP12, C5orf15, SLC25A5, ZNF624, ATXN3

microRNA: hsa-miR-551b-5p
